Reaction: N-Acetyl-N6,O-didemethylpuromycin-5'-phosphate + S-Adenosyl-L-methionine <=> N-Acetyl-O-demethylpuromycin-5'-phosphate + S-Adenosyl-L-homocysteine
KEGG reaction R05674

## Equation
N-Acetyl-N6,O-didemethylpuromycin-5'-phosphate + S-Adenosyl-L-methionine <=> N-Acetyl-O-demethylpuromycin-5'-phosphate + S-Adenosyl-L-homocysteine

## Compounds
- S-Adenosyl-L-methionine (C00019, C15H22N6O5S)
- S-Adenosyl-L-homocysteine (C00021, C14H20N6O5S)
- N-Acetyl-N6,O-didemethylpuromycin-5'-phosphate (C07029, C22H28N7O9P)
- N-Acetyl-O-demethylpuromycin-5'-phosphate (C07030, C23H30N7O9P)

## Substrate-product pairs
- S-Adenosyl-L-methionine / S-Adenosyl-L-homocysteine (RC00003)
- N-Acetyl-N6,O-didemethylpuromycin-5'-phosphate / N-Acetyl-O-demethylpuromycin-5'-phosphate (RC01451)

## Pathways
- Biosynthesis of various antibiotics (map00998)
- Metabolic pathways (map01100)
- Biosynthesis of secondary metabolites (map01110)

## Modules
- Puromycin biosynthesis, ATP => puromycin (M00889)

## Enzymes
- (EC 2.-.-.-)

## Orthologs
- N-methyl-transferase (pur5, K12633)

## Comment
- Pur5
- Ref.1. The Journal of Biological chemistry; vol.271, No.3, Jan 19,
- pp.1579-1590, 1996
